α-eleostearate biosynthesis

Source: MetaCyc pathway diagram

Processes:
1. O2 + 2 H+ + a [glycerolipid]-linoleate + 2 a ferrocytochrome b5 => 2 H2O + a [glycerolipid]-α-eleostearate + 2 a ferricytochrome b5
   catalysed by: acyl-lipid Δ12 conjugase; acyl-lipid Δ12-conjugase; acyl-lipid Δ12-conjugase [endoplasmic reticulum]

Identifier: PWY-5375
